BioModels BIOMD0000000741: Eftimie2018 - Cancer and Immune biomarkers

Organism: Homo sapiens
Publication: PMID 29554938, doi:10.1186/s12967-018-1432-8
Annotated as: GO:0002418, EFO:0001075

The paper describes a model on the detection of cancer based on cancer and immune biomarkers. Created by COPASI 4.25 (Build 207)
This model is described in the article: Improving cancer detection through combinations of cancer and immune biomarkers: a modelling approach Raluca Eftimie and and Esraa Hassanein J Transl Med (2018) 16:73
Abstract: Background: Early cancer diagnosis is one of the most important challenges of cancer research, since in many can- cers it can lead to cure for patients with early stage diseases. For epithelial ovarian cancer (which is the leading cause of death among gynaecologic malignancies) the classical detection approach is based on measurements of CA-125 biomarker. However, the poor sensitivity and specificity of this biomarker impacts the detection of early-stage cancers. Methods: Here we use a computational approach to investigate the effect of combining multiple biomarkers for ovarian cancer (e.g., CA-125 and IL-7), to improve early cancer detection. Results: We show that this combined biomarkers approach could lead indeed to earlier cancer detection. However, the immune response (which influences the level of secreted IL-7 biomarker) plays an important role in improving and/or delaying cancer detection. Moreover, the detection level of IL-7 immune biomarker could be in a range that would not allow to distinguish between a healthy state and a cancerous state. In this case, the construction of solu- tion diagrams in the space generated by the IL-7 and CA-125 biomarkers could allow us predict the long-term evolu- tion of cancer biomarkers, thus allowing us to make predictions on cancer detection times. Conclusions: Combining cancer and immune biomarkers could improve cancer detection times, and any predic- tions that could be made (at least through the use of CA-125/IL-7 biomarkers) are patient specific. Keywords: Ovarian cancer, Mathematical model, CA-125 biomarker, IL-7 biomarker, Cancer detection times

Compartments: compartment (size 1) NCIT:C94498

Species
- NT: initial 1; CL:0001064; NCIT:C12917. tumor cell
- NI: initial 0; CL:0000542; NCIT:C12535. immune cell
- BT: initial 0; UniProt Q8WXI7 MUC16; NCIT:C16342. tumor plasma biomarker CA125 in U
- BI: initial 0; UniProt P13232 IL7; NCIT:C16342. immune biomarker IL7 in pg

Reactions
1. tumor growth: (nothing) => NT
   rate = compartment * tumor_growth_1(NT, kgr)
   GO:0008283
2. tumor killing: NT => (nothing)
   modifier: NI (raises the rate)
   rate = compartment * tumor_killing_1(NI, NT, dt, hi)
   GO:0001909
3. immune cell growth: (nothing) => NI
   modifier: NT (raises the rate)
   rate = compartment * immune_cell_growth_1(M, NI, NT, ai)
   GO:0008283
4. immune cell death: NI => (nothing)
   rate = compartment * di * NI
   GO:0008219
5. CA125 secretion from normal cells: (nothing) => BT
   rate = compartment * Constant_flux__irreversible_0(fhtrhtnh)
   GO:0046903
6. CA125 decay: BT => (nothing)
   rate = compartment * ket * BT
7. CA125 secretion from cancer cells: (nothing) => BT
   modifier: NT (raises the rate)
   rate = compartment * CA125_secretion_1(NT, ft, rt)
   GO:0046903
8. IL7 secretion from non-immune cells: (nothing) => BI
   rate = compartment * Constant_flux__irreversible_0(fhirhinh)
   GO:0050663
9. IL7 decay: BI => (nothing)
   rate = compartment * kei * BI
10. IL7 secretion from immune cells: (nothing) => BI
   modifier: NI (raises the rate)
   rate = compartment * IL7_secretion_1(NI, firi)
   GO:0050663

Rules and equations
- cca = ModelValue_18 * ModelValue_8
- dca = ModelValue_19 * ModelValue_8
- cil = ModelValue_16 * ModelValue_8
- dil = ModelValue_17 * ModelValue_8

Functions
- Constant_flux__irreversible_0(v) = v
- tumor_killing_1(NI, NT, dt, hi) = dt * NT * NI / (hi + NI)
- tumor_growth_1(NT, kgr) = kgr * NT
- CA125_secretion_1(NT, ft, rt) = ft * rt * NT
- IL7_secretion_1(NI, firi) = firi * NI
- immune_cell_growth_1(M, NI, NT, ai) = ai * NT * (1 - NI / M)

Parameters
fhtrhtnh = 4560 1/ks; ft = 0.1 1; rt = 4.5e-05 1/ks; nh = 0 1; kgr = 0.00578 1/ks; ket = 0.11 1/ks; vpl = 3150 ml; ai = 2.0794 1/ks; kei = 2.14 1/ks; M = 1e+09 1; firi = 1.0925e-06 1/ks; fhirhinh = 19548 1/ks
cil_conc (cil-conc) = 3.8 1/ml; dil_conc (dil-conc) = 1 1/ml; cca_conc (cca-conc) = 34.11 1/ml; dca_conc (dca-conc) = 1.5 1/ml; di = 0.4 1/ks; dt = 1e-06 1/ks; hi = 1000 1; ModelValue_18 (Initial for cca-conc) = 34.11; ModelValue_16 (Initial for cil-conc) = 3.8; ModelValue_19 (Initial for dca-conc) = 1.5; ModelValue_17 (Initial for dil-conc) = 1; ModelValue_8 (Initial for vpl) = 3150

Initial assignments
- ModelValue_18 = cca_conc
- ModelValue_16 = cil_conc
- ModelValue_19 = dca_conc
- ModelValue_17 = dil_conc
- ModelValue_8 = vpl